# Trichosanthes fruit
KEGG drug D12046

Properties
  Source: Trichosanthes japonica

Efficacy
  Antibacterial

Classification
  Traditional Chinese Medicine in Japan > Crude drugs > Drugs for Qi > Drugs for regulating Qi
  Traditional Chinese Medicine in Japan > Crude drugs > Drugs for dampness > Cough suppressants and expectorants
  Crude drugs > Dicot plants: rosids > Cucurbitaceae (cucumber family)

Comment
  Cucurbitaceae (cucumber family) Trichosanthes fruit

Cross-references
  PubChem: 497620459
